L-rhamnose metabolism in Rhizobium johnstonii (strain DSM 114642 / LMG 32736 / 3841) (Rhizobium leguminosarum bv. viciae)

Class: Carbohydrate metabolism

Member: L-rhamnose mutarotase, gene rhaM (pRL110409), UniProt Q1M5X7, EC 5.1.3.32
  alpha-L-rhamnose = beta-L-rhamnose [RHEA:25584]
  Location: Cytoplasm
  Function: Involved in the anomeric conversion of L-rhamnose.
  Evidence for the pathway: by sequence model
